L-3-cyanoalanine synthase/ cysteine synthase
KEGG ortholog K13034
Symbol: ATCYSC1
EC: 2.5.1.47, 4.4.1.9

## Reactions catalysed
  O-Acetyl-L-serine + Hydrogen sulfide <=> L-Cysteine + Acetate (R00897)
  Cysteine + Cyanide ion <=> Hydrogen sulfide + 3-Cyano-L-alanine (R02846)
  L-Cysteine + Hydrogen cyanide <=> Hydrogen sulfide + 3-Cyano-L-alanine (R03524)
  O-Acetyl-L-serine + Hydrogen selenide <=> L-Selenocysteine + Acetate (R03601)
  O-Acetyl-L-serine + Thiosulfate + Thioredoxin + H+ <=> L-Cysteine + Sulfite + Thioredoxin disulfide + Acetate (R04859)

## Pathways
  Cysteine and methionine metabolism (map00270)
  Cyanoamino acid metabolism (map00460)
  Sulfur metabolism (map00920)
  Metabolic pathways (map01100)
  Biosynthesis of secondary metabolites (map01110)
  Microbial metabolism in diverse environments (map01120)
  Carbon metabolism (map01200)
  Biosynthesis of amino acids (map01230)
  Sulfur cycle (map01320)

## Modules
  Cysteine biosynthesis, serine => cysteine (M00021)

## Functional classification
  Enzymes > 2. Transferases > 2.5  Transferring alkyl or aryl groups, other than methyl groups > 2.5.1  Transferring alkyl or aryl groups, other than methyl groups (only sub-subclass identified to date) > 2.5.1.47  cysteine synthase
  Enzymes > 4. Lyases > 4.4  Carbon-sulfur lyases > 4.4.1  Carbon-sulfur lyases (only sub-subclass identified to date) > 4.4.1.9  L-3-cyanoalanine synthase

## Genes in model organisms
  Arabidopsis thaliana (thale cress): CYSC1
  Oryza sativa japonica (Japanese rice): 4335048

## Cross-references
  GO: 0004124 0050017

## References
  Hatzfeld Y et al. beta-Cyanoalanine synthase is a mitochondrial cysteine synthase-like protein in spinach and Arabidopsis. Plant Physiol 123:1163-71 (2000) doi:10.1104/pp.123.3.1163
